Similar to 6-phosphogluconate dehydrogenase (UniProt Q862J6, BMDBP00998)

Organism: Bos taurus
Type: enzyme
General function: Carbohydrate transport and metabolism

Associated metabolites
NADPH